Ligand: LysoPC(18:0/0:0)
Organism: Homo sapiens

Receptors in cell-cell communication lists:
GPR119 (Glucose-dependent insulinotropic receptor): listed by MetaLinksDB; metabolite activation